MNXR200724: reaction in the MetaNetX namespace

Reaction: an ion (MNXM1136344) [side 1] = an ion (MNXM1136344) [side 2]
Mass and charge balanced. Transport between compartments.
Compounds:
- an ion (MNXM1136344; metacycM:Ions)

The same reaction in each source database:
- MetaCyc TRANS-RXN0-601: an ion [inside] <=> an ion [outside]
